Predicted human protein complexes, hu.MAP 2.0, confidence level 2 of 5 (1 is the highest)

Complex 05145: MSANTD4, RALBP1, REPS2, REPS1
Complex 05152: RPGRIP1L, NPHP4, NPHP1, RPGR
Complex 05159: MAPK12, MAPK13
Complex 05164: PRMT8, PRMT1
Complex 05169: DYNC1H1, GCN1
Complex 05172: KIR3DS1, KIR3DL1
Complex 05179: RPP25, POP7
Complex 05183: DDX43, DDX53
Complex 05188: WNT7B, WNT4
Complex 05199: SAE1, UBA2
Complex 05217: PRXL2B, NUCB1
Complex 05226: APBA1, APBA2
Complex 05228: DDOST, RPN2, RPN1
Complex 05234: FOSL2, ATF7, ATF2
Complex 05250: OR6C70, KLK10
Complex 05252: WNT5B, WNT5A
Complex 05253: RTL8B, RTL8C, LDOC1, RTL8A, PEG10
Complex 05257: LDHAL6B, ADSL, LDHC
Complex 05259: SART3, WBP11
Complex 05260: USP16, ALPG, ALPP
Complex 05263: CCNE1, CCNE2, CDK2
Complex 05264: ZFC3H1, ZNF207, BUB1B, BUB3, BUB1
Complex 05267: H1-1, RPS26P11
Complex 05278: SNRNP35, ZMAT5, ZRSR2, RNPC3, ZRSR2P1
Complex 05280: GINS4, GINS1, GINS2
Complex 05283: NAA80, PFN2
Complex 05284: RFXANK, ANKRA2, RFXAP, RFX7, RFX5
Complex 05286: SOWAHC, FBRSL1, DCAF7, SOWAHA
Complex 05291: RRM2B, RRM2
Complex 05298: PPP1CB, SH2D4A
Complex 05304: BIRC5, CDCA8
Complex 05305: PIK3C2A, PICALM, BMP2K
Complex 05310: BAK1, MCL1
Complex 05312: SLC25A22, SLC25A18
Complex 05318: CCNT2, CDK9
Complex 05321: ASPSCR1, VCP
Complex 05327: KRAS, RIN1
Complex 05329: TRIOBP, RAI14
Complex 05330: TRAPPC2B, TRAPPC8
Complex 05334: GTF2B, PRB1